sucrose-phosphate phosphatase
Rhea reaction RHEA:19289

Enzyme classification: EC 3.1.3.24, sucrose-phosphate phosphatase
Equation: sucrose 6(F)-phosphate + H2O = sucrose + phosphate
Left side:
- sucrose 6(F)-phosphate [sucrose 6F-phosphate(2−)]: CHEBI:57723; formula C12H21O14P, charge -2; SMILES O=P([O-])([O-])OC[C@H]1O[C@@](CO)(O[C@H]2O[C@H](CO)[C@@H](O)[C@H](O)[C@H]2O)[C@@H](O)[C@@H]1O
- H2O [water]: CHEBI:15377; formula H2O, charge 0; SMILES O
Right side:
- sucrose: CHEBI:17992; formula C12H22O11, charge 0; SMILES OC[C@H]1O[C@@](CO)(O[C@H]2O[C@H](CO)[C@@H](O)[C@H](O)[C@H]2O)[C@@H](O)[C@@H]1O
- phosphate [hydrogenphosphate]: CHEBI:43474; formula HO4P, charge -2; SMILES O=P([O-])([O-])O
Reaction SMILES (left to right): O=P([O-])([O-])OC[C@H]1O[C@@](CO)(O[C@H]2O[C@H](CO)[C@@H](O)[C@H](O)[C@H]2O)[C@@H](O)[C@@H]1O.[H]O[H]>>OC[C@H]1O[C@@](CO)(O[C@H]2O[C@H](CO)[C@@H](O)[C@H](O)[C@H]2O)[C@@H](O)[C@@H]1O.O=P([O-])([O-])O
Status: approved, chemically balanced.
Gene Ontology function: GO:0050307 sucrose-phosphate phosphatase activity
Cross-references: MetaCyc SUCROSE-PHOSPHATASE-RXN; KEGG R00805

Enzymes curated in Swiss-Prot (11 proteins, 4 organisms):
- Arabidopsis thaliana (Mouse-ear cress): SPP3A, Probable sucrose-phosphatase 3a (Q93WU4); SPP3B, Probable sucrose-phosphatase 3b (Q93XN8); SPP1, Probable sucrose-phosphatase 1 (Q9C8J4); SPP2, Probable sucrose-phosphatase 2 (Q9SJ66)
- Nicotiana tabacum (Common tobacco): SPP2, Sucrose-phosphatase 2 (Q5IH13); SPP1, Sucrose-phosphatase 1 (Q5IH14)
- Oryza sativa subsp. japonica (Rice): SPP3, Probable sucrose-phosphatase 3 (A3AZW5); SPP2, Sucrose-phosphatase 2 (Q6YXW6); SPP1, Probable sucrose-phosphatase 1 (Q94E75)
- Zea mays (Maize): SPP2, Sucrose-phosphatase 2 (Q84ZX8); SPP1, Sucrose-phosphatase 1 (Q9FQ11)

Literature: PMID:11050182, PMID:12753969, PMID:15937230
